DENND6A (Homo sapiens): relations recorded in Comparative Toxicogenomics Database

DENND6A is affected by (-)-epigallocatechin 3-gallate [PMID 22079256]; FR900359 [PMID 37730182]; aflatoxin M1 [PMID 30928695]; aristolochic acid A [PMID 33212167]; benzo[a]pyrene [PMID 27901495]; benzo[a]pyrene diol epoxide I [PMID 19150397]; cadmium dichloride [PMID 21457566]; caffeine [PMID 35688186]; cyclosporin A [PMID 25562108]; lead(0) [PMID 28903495]; potassium chromate [PMID 22079256]; valproic acid [PMID 17963808, 23179753, 25979313].